N-fatty acyl-L-isoleucine

SwissLipids class SLM:000782231.
Parent class: N-(fatty acyl)-L-alpha-amino acid
ChEBI: CHEBI:149741
Lipid structures in the class: 4